ubiquinol-10 biosynthesis (late decarboxylation)

Organisms with evidence: Solanum tuberosum, Zea mays
Source: PlantCyc 17.0

Reaction steps:
1. (2E,6E)-farnesyl pyrophosphate + 7 3-methylbut-3-en-1-yl pyrophosphate => all-trans-decaprenyl pyrophosphate + 7 pyrophosphate (EC 2.5.1.91; RXN-9106)
   no enzyme is linked to this step in the database
2. all-trans-decaprenyl pyrophosphate + 4-hydroxybenzoate => 4-hydroxy-3-decaprenylbenzoate + pyrophosphate (EC 2.5.1.39; RXN-9230)
   no enzyme is linked to this step in the database
3. 4-hydroxy-3-decaprenylbenzoate + dioxygen + NADPH + H+ => 3,4-dihydroxy-5-all-trans-decaprenylbenzoate + H2O + NADP+ (EC 1.14.13; RXN-9279)
   no enzyme is linked to this step in the database
4. S-adenosyl-L-methionine + 3,4-dihydroxy-5-all-trans-decaprenylbenzoate => H+ + 3-methoxy-4-hydroxy-5-all-trans-decaprenylbenzoate + S-adenosyl-L-homocysteine (EC 2.1.1.114; RXN-9282)
   no enzyme is linked to this step in the database
5. H+ + 3-methoxy-4-hydroxy-5-all-trans-decaprenylbenzoate => 6-(all-trans-decaprenyl)-2-methoxy-phenol + CO2 (EC 4.1.1; RXN-9285)
   no enzyme is linked to this step in the database
6. 6-(all-trans-decaprenyl)-2-methoxy-phenol + dioxygen + NADPH + H+ => all trans-decaprenyl-2-methoxy-6-1,4-benzoquinol + H2O + NADP+ (EC 1.14.13; RXN-9234)
   no enzyme is linked to this step in the database
7. S-adenosyl-L-methionine + all trans-decaprenyl-2-methoxy-6-1,4-benzoquinol => H+ + 6-methoxy-3-methyl-2-all-trans-decaprenyl-1,4-benzoquinol + S-adenosyl-L-homocysteine (EC 2.1.1.201; RXN-9235)
   no enzyme is linked to this step in the database
8. 6-methoxy-3-methyl-2-all-trans-decaprenyl-1,4-benzoquinol + dioxygen + a reduced two electron carrier => 3-demethylubiquinol-10 + H2O + an oxidized electron carrier (EC 1.14.99.60; RXN-9236)
   no enzyme is linked to this step in the database
9. S-adenosyl-L-methionine + 3-demethylubiquinol-10 => H+ + ubiquinol-10 + S-adenosyl-L-homocysteine (EC 2.1.1.64; RXN-9237)
   no enzyme is linked to this step in the database

Identifier: PWY-5872
Pathway class: Ubiquinol Biosynthesis
References: PMID 13673033, 6049407, 10768477, 13713121

Summary:
Summary from MetaCyc: General Background Ubiquinone (also known as coenzyme Q) is an isoprenoid quinone that functions as an electron carrier in membranes. In eukaryotes ubiquinone is found mostly within the inner mitochondrial membrane, where it functions in respiratory electron transport, transferring two electrons from either complex I (NADH dehydrogenase) or complex II (succinate-ubiquinone reductase) to complex III (bc1 complex). The quinone nucleus of ubiquinone is derived directly from 4-hydroxybenzoate, while the isoprenoid subunits of the polyisoprenoid tail are synthesized via the methylerythritol phosphate pathway I, which feeds isoprene units into the Polyprenyl Biosynthesis pathways. The number of isoprenoid subunits in the ubiquinone side chain vary in different species. For example, Saccharomyces cerevisiae has 6 such subunits, Escherichia coli K12 has 8, rat and mouse have 9, and Homo sapiens has 10. The ubiquinones are often named according to the number of carbons in the side chain (e.g. ubi-30) or the number of isoprenoid subunits (e.g. Q-10). Following addition of the polyprenyl tail, the product (4-hydroxy-3-polyprenylbenzoate), is processed in three steps, namely decarboxylation, oxidation, and methylation. The prokaryotic and eukaryotic pathways differ in the order of these steps: in eukaryotes the compound is oxidized and methylated prior to decarboxylation; in prokaryotes the compound is first decarboxylated, followed by oxidation and methylation. The ubiquinone biosynthesis pathway has been elucidated primarily by the use of mutant strains that accumulate pathway intermediates; some of the enzymes in this pathway have not been biochemically characterized. About This Pathway ubiquinone-10 (Q-10) is the main quinone in many eukaryotic organisms, including humans. Lower eukaryotes that were reported to contain Q-10 include the mold Neurospora crassa [PMID 13673033], the fission yeast Schizosaccharomyces pombe [PMID 9133618, 14519123], many species of smut fungi from the genus Ustilago and related species, such as Graphiola phoenicis and Tilletia caries, and fungi belonging to the orders Onygenales and Eurotiales [PMID 10768477]. Higher eukaryotes that are known to synthesize Q-10 include green plants, such as Spinacia oleracea (spinach), Medicago sativa (alfalfa), Solanum tuberosum (potato) and Zea mays (corn) [PMID 13673033], insects, such as the Lepitopteran Sphinx ligustri, the hawk-moth Agrius cingulata and the Cleopteran Coccinella [PMID 13713121], amphibians (such as the bull frog Rana catesbeiana) [PMID 13673033], birds (such as the chicken Gallus gallus) [PMID 13673033], and mammals, including Bos taurus (cow), Ovis aries (sheep), Sus scrofa (pig) and humans [PMID 13673033]. For the biosynthesis of Q-10 in prokaryotes, see ubiquinol-10 biosynthesis (prokaryotic).
